Target: MFSD4A
Organism: Homo sapiens
Identifier: Q8N468
Protein name: Solute carrier family 60 member 1

Regulation collected from pathway and interaction resources:
- CREB1 (Cyclic AMP-responsive element-binding protein 1) activates MFSD4A [SPIKE; PMID 20864035]
- FOXP3 (Forkhead box protein P3) regulates transcription of MFSD4A [HTRIdb; PMID 20554955]

Intercellular roles and location: cell surface, receptor, transmembrane